Classical and new Wnt/Beta-catenin pathway canonical and non-canonical pathways
Wnt signaling in triple-negative breast cancer. SÖ-G Pohl, et al. Oncogenesis. 2017 Apr;6(4):e310. PMC5520491, F1

Classical and new Wnt/β-catenin pathway canonical and non-canonical pathways. (a) Overview of the ‘classical’ model of Wnt/β-catenin signaling in OFF state with no ligand bound to FZD receptor. (b) Overview of the ‘classical’ model of Wnt/β-catenin signaling pathway in ON state where Wnt ligand is bound to FZD receptor. (c) Overview of ‘new’ model of Wnt/β-catenin signaling in OFF state with no ligand bound to FZD receptor. (d) Overview of the ‘new’ model of Wnt/β-catenin signaling in ON state with Wnt ligand bound to FZD receptor. (e) Overview of Wnt planar cell polarity (PCP) pathway in ON state. Wnt binds multiple receptors including FZD and co-receptors ROR and Ryk. This activates Rho and Rac, which activate ROCK and c-Jun N-terminal kinase (JNK), respectively, leading to actin polymerization and regulates cytoskeletal arrangements. (f) Overview of Wnt/Ca2+pathway in ON state. Wnt is able to bind FZD, Ryk to initiate signal transduction, which is effected through Dvl and G proteins (α, β, γ). Gene transcription is induced through proteins PKC, CaMKII and Cn (Calcineurin)-activating transcription factors.

Possible Homo sapiens genes, matched automatically to the figure's text: APC, SKI, RHO, JUN, RYK
